EMP24 (SGD:S000003168)
Organism: Saccharomyces cerevisiae S288C
Type: Gene Ontology causal activity model

Annotated activities:
- EMP24 acts in vesicle organization [mutant phenotype: PMID 8862519]
- EMP24 acts in protein retention in ER lumen [mutant phenotype: PMID 8862519]
- EMP24 has no recorded molecular function [no data found: GO_REF:0000015]
- EMP24 acts in endoplasmic reticulum to Golgi vesicle-mediated transport [mutant phenotype: PMID 8862519]
Other statements:
- EMP24 (located in COPII-coated ER to Golgi transport vesicle) [direct assay: PMID 11157978]
- EMP24 (located in endoplasmic reticulum) [direct assay: PMID 8862519]